S-nitroso-L-cysteinyl-[NO transferase protein] (cpd43145) in ModelSEED biochemistry

Formed in:
- O2 + L-hydroxyarginine + L-cysteinyl-[NO transferase protein] <=> H2O + H+ + Citrulline + S-nitroso-L-cysteinyl-[NO transferase protein] (rxn56248)
- NADPH + 2 O2 + L-Arginine + L-cysteinyl-[NO transferase protein] <=> 2 H2O + NADP + Citrulline + S-nitroso-L-cysteinyl-[NO transferase protein] (rxn56250)
Consumed in:
- L-cysteinyl-[protein] + S-nitroso-L-cysteinyl-[NO transferase protein] <=> S-nitroso-L-cysteinyl-[protein] + L-cysteinyl-[NO transferase protein] (rxn56251)